3-phosphoglycerate
Salmo salar, Comparative Toxicogenomics Database, MeSH C005156

Effects on cell and tissue processes:
- [Dichlorodiphenyl Dichloroethylene affects cellular carbohydrate metabolic process] which results in decreased abundance of 3-phosphoglycerate, in Hepatocytes, Cells, Cultured (PMID 29148584)
